EC 3.2.2.24: ADP-ribosyl-[dinitrogen reductase] hydrolase (BRENDA)
Reaction: [dinitrogen reductase]-Nomega-alpha-(ADP-D-ribosyl)-L-arginine = ADP-D-ribose + [dinitrogen reductase]-L-arginine
Class: Hydrolases > Glycosylases > Hydrolysing N-glycosyl compounds
Synonyms: ADP-ribosyl glycohydrolase, ADP-ribosylglycohydrolase, ADP-ribosylhydrolase, azoferredoxin-activating enzymes, dinitrogenase reductase activating glycohydrolase, dinitrogenase reductase glycohydrolase, dinitrogenase reductase-activating glycohydrolase, DRAG, glycosidase, azoferredoxin, mono-ADP-ribosylhydrolase, More

Protein:
- Azospirillum lipoferum, Rhodospirillum rubrum, Azospirillum brasilense, no activity in Anabaena variabilis, no activity in Rhodobacter sphaeroides, Rhodobacter capsulatus, Rhodospirillum rubrum S1 [Fu 1990a, Halbleib 2000, Saari 1984, Pope 1986, Ljungström 1989, Fu 1990b, Durner 1994, Nielsen 1994, Antharavally 2001, Halbleib 1999, Noren 1997, Yakunin 2001, Huergo 2005, Kim 2004, Zhang 2001b, Huergo 2006a, Huergo 2006b, Wang 2006, Akentieva 2008, Zhu 2006, Moure 2013, Nordlund 2013]
- SpBr17; Azospirillum lipoferum, Azospirillum lipoferum SpBr17 [Fu 1989]
- cyanobacterium; Gloeothece sp. [Du 1994]
- expression in Klebsiella pneumoniae; Rhodospirillum rubrum [Zhang 2001a]
- mutant strains; wild-type (Sp7); Azospirillum brasilense [Zhang 1992]
- mutant strains; wild-type (UR2); Rhodospirillum rubrum [Zhang 1992, Liang 1991]
- overexpressing strains; Rhodospirillum rubrum [Grunwald 1995]
- wild-type; Rhodospirillum rubrum [Zhang 1995]
- wild-type (Sp7); Azospirillum brasilense [Fu 1989]
- wild-type (UR2); Rhodospirillum rubrum, Rhodospirillum rubrum UR2 [Fitzmaurice 1989, Zhang 1992, Liang 1991]
- wild-type; mutant strains; Azospirillum brasilense [Zhang 1995]
- draG (A7XNI2); Azospirillum brasilense, Azospirillum brasilense FP2 [Li 2009, Moure 2019]
- draG (P14300); Rhodospirillum rubrum [Berthold 2009]

Reaction and mechanism:
- [dinitrogen reductase]-Nomega-alpha-(ADP-D-ribosyl)-L-arginine = ADP-D-ribose + [dinitrogen reductase]-L-arginine (regulation of enzyme activity); Rhodospirillum rubrum [Zhang 2001a]
- [dinitrogen reductase]-Nomega-alpha-(ADP-D-ribosyl)-L-arginine = ADP-D-ribose + [dinitrogen reductase]-L-arginine (substrate binding structure and detailed catalytic mechanism for protein de-ADP-ribosylation involving ring opening of the substrate ribose, overview); Rhodospirillum rubrum [Berthold 2009]

Natural substrates and products:
- DraG is capable of auto ADP-ribosylation when in excess of ADP-ribose, this reaction can function as an autoregulatory mechanism in vivo; Rhodospirillum rubrum [Berthold 2009]
- ADP-D-ribosyl-(dinitrogen reductase) component of nitrogenase complex + H2O -> ADP-ribose + (dinitrogen reductase) component of nitrogenase complex (ADP-ribosylation of initrogenase reductase (NifH) occurs in response to addition of ammonium to the extracellular medium and is mediated by dinitrogenase reductase ADP-ribosyltransferase (DraT) and reversed by dinitrogenase reductase glycohydrolase (DraG). The PII protein GlnZ is implicated in regulation DraG. DraG binds to both the uridylylated and deuridylylated forms of GlnZ); Azospirillum brasilense [Huergo 2006b]
- ADP-D-ribosyl-(dinitrogen reductase) component of nitrogenase complex + H2O -> ADP-ribose + (dinitrogen reductase) component of nitrogenase complex (nitrogenase activity in Rhodospirillum rubrum is post-translationally regulated by DRAG (dinitrogenase reductase glycohydrolase) and DRAT (dinitrogenase reductase ADP-ribosylation transferase). When a sudden increase in fixed nitrogen concentration or energy depletion is sensed by the cells, DRAG is inactivated and DRAT activated); Rhodospirillum rubrum [Wang 2006]
- ADP-D-ribosyl-[dinitrogen reductase] -> ADP-D-ribose + [dinitrogen reductase]; Rhodospirillum rubrum [Moure 2013, Nordlund 2013]
- ADP-D-ribosyl-[dinitrogen reductase] component of nitrogenase complex -> ADPribose + [dinitrogen reductase] component of nitrogenase complex; Azospirillum lipoferum, Azospirillum brasilense, Azospirillum brasilense Sp7, Azospirillum lipoferum SpBr17, Rhodospirillum rubrum, Rhodospirillum rubrum UR2, Gloeothece sp. [Fu 1990a, Fu 1989, Zhang 1992, Grunwald 1995, Zhang 1995, Saari 1984, Pope 1986, Ljungström 1989, Fu 1990b, Liang 1991, Du 1994, Durner 1994, Nielsen 1994]
- ADP-D-ribosyl-[dinitrogen reductase] component of nitrogenase complex -> ADPribose + [dinitrogen reductase] component of nitrogenase complex (i.e. component II or Fe-protein, one of the two identical subunits of dinitrogen reductase); Rhodospirillum rubrum, Rhodospirillum rubrum UR2 [Fitzmaurice 1989]
- ADP-ribosyl-[dinitrogen reductase] + H2O -> ADP-ribose + [dinitrogen reductase]; Azospirillum brasilense [Li 2009]
- ADP-ribosyl-[dinitrogen reductase] + H2O -> ADP-ribose + [dinitrogen reductase] (DraG removes ADP-ribose upon exposure of the bacteria to light or depletion of the nitrogen source added, regenerating the arginine guanidino group and activating the dinitrogenase reductase dimer); Rhodospirillum rubrum [Berthold 2009]
- ADP-ribosylated Fe-protein -> ADP-D-ribose + Fe-protein; Azospirillum brasilense, Azospirillum brasilense FP2 [Moure 2019]

Substrates and products:
- activity depends on oxidation state of Fe protein, with reduced Fe protein about 2% of activity compared to oxidized substrate; Rhodospirillum rubrum [Halbleib 2000]
- no substrate: dinitrogen reductase from Anabaena variabilis; Rhodospirillum rubrum [Durner 1994]
- the enzyme acts specifically towards a mono-ADP-ribosylated substrate, structure-function relationship, overview; Azospirillum brasilense [Li 2009]
- ADP-D-ribosyl-(dinitrogen reductase) component of nitrogenase complex + H2O -> ADP-ribose + (dinitrogen reductase) component of nitrogenase complex; Azospirillum brasilense, Rhodospirillum rubrum [Huergo 2006b, Wang 2006]
- ADP-D-ribosyl-(dinitrogen reductase) component of nitrogenase complex -> ADP-ribose + (dinitrogen reductase) component of nitrogenase complex (enzyme is sensitive to the redox-state of the (Fe4S4) cluster of substrate protein, having less than 2% of activity with oxidized Fe protein compared to reduced Fe protein); Rhodospirillum rubrum [Halbleib 2000]
- ADP-D-ribosyl-[dinitrogen reductase] component of nitrogenase complex -> ADPribose + [dinitrogen reductase] component of nitrogenase complex; Rhodobacter capsulatus [Yakunin 2001]
- ADP-ribosyl-[dinitrogen reductase] + H2O -> ADP-ribose + [dinitrogen reductase]; Rhodospirillum rubrum [Berthold 2009]
- ADP-ribosyl-[dinitrogen reductase] + H2O -> ADP-ribose + [dinitrogen reductase] (substrate is the Azospirillum brasilense dinitrogenase, DraG on Arg101, modeling of the binding of the substrate ADP-ribosyl moiety to DraG, active site structure, overview); Azospirillum brasilense [Li 2009]
- Nalpha-dansyl-Nomega-(1,N6-etheno-ADP-ribosyl)-arginine methyl ester -> ADP-ribose + Nalpha-dansyl-Nomega-(1,N6-ethyl)-arginine methyl ester; Rhodospirillum rubrum [Halbleib 2000]

Metals and ions:
- no covalently bound inorganic cofactors, inductively coupled plasma emission analysis, detection limit for Mn2+: 0.00005 mM; Rhodospirillum rubrum [Nielsen 1994]
- Mn2+; Rhodospirillum rubrum [Antharavally 2001]
- Mn2+ (highest activity with Mn2+); Rhodospirillum rubrum [Nordlund 2013]
- Mn2+ (the enzyme shows an all-alpha-helix structure with two magnesium ions located in the active site); Azospirillum brasilense [Li 2009]
- Mn2+ (two manganese ions per enzyme molecule bound at the active site, structure of the dinuclear binding site, overview. DraG shows a preference for manganese over magnesium, although not requiring a redox active metal for the reaction); Rhodospirillum rubrum [Berthold 2009]

Activators (+):
- GTP may be involved in regulation of enzyme by controlling the extent of enzyme association with the membrane; Rhodospirillum rubrum [Halbleib 1999]
- regulation of nitrogenase activity by the enzyme/dinitrogenase reductase ADP-ribosyl transferase regulatory system in response to NH4+ and darkness requires PII protein homologs GlnB or GlnJ; Rhodospirillum rubrum [Zhang 2001b]
- MgATP; Rhodospirillum rubrum [Nordlund 2013]
- MgGDP- (up to 4fold increase in activity at 10 mM due to release from chromatophore membrane); Rhodospirillum rubrum [Noren 1997]

Inhibitors (-):
- no inhibition by ADP; Rhodospirillum rubrum [Nielsen 1994]
- ADPribose; Rhodospirillum rubrum [Nielsen 1994]
- Ca2+; Rhodospirillum rubrum [Nielsen 1994]
- Dithionite (in air, inactivation); Rhodospirillum rubrum [Nielsen 1994]
- GlnZ (the enzyme is partially inhibited by GlnZ. Enzyme inactivation requires the formation of a ternary enzyme-GlnZ-AmtB complex in vitro); Azospirillum brasilense [Moure 2019]
- H2O2 (inactivation, to the same extent as dithionite in air); Rhodospirillum rubrum [Nielsen 1994]

Specific activity:
- model in which membrane association of enzyme after an ammonium shock creates a physical separation from its cytoplasmic substrate dinitrogenase reductase thereby inhibiting ADP-ribosyl-formation. Model for control of ADP-ribosylation; Azospirillum brasilense [Huergo 2006a]
- model of enzyme regulation; Rhodospirillum rubrum [Halbleib 2000]
- 0.01664-2.055 µmol/min/mg (different strains); Rhodospirillum rubrum [Grunwald 1995]
- 138 µmol/min/mg (strain UR276, anaerobic preparation, pH 7.5); Rhodospirillum rubrum [Nielsen 1994]
- 40.1 µmol/min/mg; Rhodospirillum rubrum [Saari 1984]
- 40.1 µmol/min/mg (strain UR1, anaerobic preparation, prepared in the presence of 1 mM dithionite, pH 7.5); Rhodospirillum rubrum [Nielsen 1994]
- 56.6 µmol/min/mg (strain UR276, anaerobic preparation, prepared in the presence of 1 mM dithionite, pH 7.5); Rhodospirillum rubrum [Nielsen 1994]

Function:
- physiological function (DraG is a key player in the regulation of nitrogenase activity. The enzyme, catalyzing removal of the ADP-ribose moiety, is involved in the reversible ADP-ribosylation, a ubiquitous regulatory posttranslational modification involved in numerous key processes such as DNA repair, transcription, cell differentiation, apoptosis, and the pathogenic mechanism of certain bacterial toxins); Rhodospirillum rubrum [Berthold 2009]
- physiological function (protein-reversible ADP-ribosylation is an important posttranslational modification used to control enzymatic and protein activity in different biological systems. This modification regulates nitrogenase activity in several nitrogen-fixing bacterial species. ADP-ribosylation is catalyzed by ADP-ribosyltransferases and is reversed by ADP-ribosylhydrolases); Azospirillum brasilense [Li 2009]

Localisation:
- chromatophore; Rhodospirillum rubrum [Saari 1984, Liang 1991]
- chromatophore (associated to membrane of, release by treatment with MgGDP); Rhodospirillum rubrum [Noren 1997]
- chromatophore membrane (ammonium transport protein and P11 protein are possible candidates for association with DRAG in chromatophore membranes); Rhodospirillum rubrum [Akentieva 2008]
- cytoplasm; Rhodospirillum rubrum [Nordlund 2013]
- membrane; Azospirillum brasilense, Azospirillum lipoferum, Rhodospirillum rubrum [Fu 1989, Saari 1984, Ljungström 1989, Liang 1991]
- membrane (DraG reversibly associates with the cell membrane); Rhodospirillum rubrum [Berthold 2009]
- membrane (associated to membrane after an ammonium shock); Azospirillum brasilense [Huergo 2006a]
- membrane (associated to membrane. Purified enzyme reversibly binds to bacterial pellet fractions requiring a protein component in the membrane. Guanosine and uridine tri- and di-nucleotides specifically dissociate enzyme from membrane fractions); Rhodospirillum rubrum [Halbleib 1999]

Variants:
- overexpression of enzyme results in only partial ADP-ribosylation of Fe protein by adding ammonium. Loss of regulation after overespression may be due to titrating out negative regulators; Azospirillum brasilense [Huergo 2005]
- physiological effects of mutants lacking enzyme activity; Azospirillum brasilense [Zhang 1992]
- C102S (enzyme maintains activity after removal of light, shows a significantly poorer affinity for Mn2+, and higher affinity for the calcium site of the hydroxylapatite column than wild-type); Rhodospirillum rubrum [Kim 2004]
- D123A (reduced catalytic activity and binding of Mn2+); Rhodospirillum rubrum [Antharavally 2001]
- D243G (no catalytic activity or binding of Mn2+); Rhodospirillum rubrum [Antharavally 2001]
- E279R (catalytic and electron paramagnetic resonance spectral properties like wild type); Rhodospirillum rubrum [Antharavally 2001]
- H142L (catalytic and electron paramagnetic resonance spectral properties like wild type); Rhodospirillum rubrum [Antharavally 2001]
- H158N (no catalytic activity or binding of Mn2+); Rhodospirillum rubrum [Antharavally 2001]
- N100K (enzyme maintains activity after removal of light and does not respond to addition of NH4Cl, shows a significantly poorer affinity for Mn2+ and higher affinity for the calcium site of the hydroxylapatite column than wild-type); Rhodospirillum rubrum [Kim 2004]
- V98L (enzyme maintains activity after removal of light, and shows higher affinity for the calcium site of the hydroxylapatite column than wild-type); Rhodospirillum rubrum [Kim 2004]

Subunits:
- purified enzyme reversibly binds to bacterial pellet fractions, dissociation is mediated by guanosine and uridine tri- and di-nucleotides; Rhodospirillum rubrum [Halbleib 1999]
- the enzyme hows an all-alpha-helix structure with two magnesium ions located in the active site. Structure comparison to the human ARH3; Azospirillum brasilense [Li 2009]
- x * 32000, SDS-PAGE; Azospirillum brasilense [Moure 2019]
- monomer; Rhodospirillum rubrum [Berthold 2009]
- monomer (1 * 32000, SDS-PAGE); Rhodospirillum rubrum [Moure 2013, Nordlund 2013]

Molecular weight:
- 32000 Da (1 * 32000, SDS-PAGE); Rhodospirillum rubrum [Moure 2013, Nordlund 2013]

pH optimum:
- 7.8; Rhodospirillum rubrum [Durner 1994]

pH range:
- 6.9-8.2 (about half-maximal activity at pH 6.9 and pH 8.2); Rhodospirillum rubrum [Durner 1994]

Stability:
- Mn2+ renders the enzyme more susceptible to inactivation by dithionite in air, not Ca2+, Fe2+ or Mg2+, ADPribose protects, not ADP; Rhodospirillum rubrum [Nielsen 1994]

Storage:
- 4°C, purified preparation exposed to air in the absence of dithionite, 22 h; Rhodospirillum rubrum [Nielsen 1994]

Oxidation stability:
- attempts to purify the enzyme using aerobic buffer are partly successful, aerobic DEAE-cellulose chromatography results in rapid loss of activity, 30 min stable to exposure to air in buffer containing DTT in the absence of dithionite, in its presence decrease of activity with time, bovine serum albumin does not protect; Rhodospirillum rubrum [Nielsen 1994]

Crystal structure:
- hanging drop vapor diffusion method, using 35% (v/v) glycerol ethoxylate and 0.2 M lithium citrate; Azospirillum brasilense [Moure 2019]
- purified recombinant DraG in the holo and ADP-ribose bound forms and a reaction intermediate analogue, sitting drop vapor diffusion method, 0.0006 ml of of 10 mg/ml wild-type DraG is mixed with an equal volume of 15% PEG 3350, 0.3 M NH4Cl, and 0.1 M Tris, pH 7.0, several days, cryoprotection in 20% PEG 3350, 0.3 M NH4Cl, 0.1M Tris, pH 7.0, and 20% glycerol, X-ray diffraction structure determination and analysis at 2.2 A resolution, modelling, overview; Rhodospirillum rubrum [Berthold 2009]
- recombinant DraG bound to substrate Azospirillum brasilense dinitrogenase, mixing of protein solution with reservoir solution, containing 0.1M HEPES, pH 7.5, 15% w/v PEG 20000, in a 1:1 ratio,2-3 days X-ray diffraction structure determination and analysis at 2.5 resolution, modelling; Azospirillum brasilense [Li 2009]

Cloning:
- DraG, expression in Escherichia coli strain BL21(DE3); Azospirillum brasilense [Li 2009]
- expressed in Escherichia coli BL21(DE3) cells; Azospirillum brasilense [Moure 2019]

Purification:
- HiTrap heparin column chromatography or His-Trap column chromatography; Azospirillum brasilense [Moure 2019]
- partial; Rhodospirillum rubrum [Liang 1991]
- recombinant DraG from Escherichia coli strain BL21(DE3); Azospirillum brasilense [Li 2009]
- recombinant enzyme; Rhodospirillum rubrum [Akentieva 2008]

Names used:
- the enzyme is a member of the ADP-ribosylhydrolase family; Azospirillum brasilense [Li 2009]
- ADP-ribosylhydrolase; Azospirillum brasilense [Li 2009]
- dinitrogenase reductase activating glycohydrolase; Rhodospirillum rubrum [Nordlund 2013]
- dinitrogenase reductase ADP-glycohydrolase; Azospirillum brasilense [Moure 2019]
- dinitrogenase reductase glycohydrolase; Azospirillum brasilense, Rhodospirillum rubrum [Huergo 2006b, Wang 2006]
- dinitrogenase reductase-activating glycohydrolase; Rhodospirillum rubrum, Azospirillum brasilense [Akentieva 2008, Li 2009, Moure 2013]
- DRAG; Rhodospirillum rubrum, Azospirillum brasilense [Moure 2013, Nordlund 2013, Moure 2019]
- mono-ADP-ribosylhydrolase; Rhodospirillum rubrum [Berthold 2009]

References:
[Fitzmaurice 1989] Fitzmaurice, W.P.; Saari, L.L.; Lowery, R.G.; Ludden, P.W.; Roberts, G.P. Genes coding for the reversible ADP-ribosylation system of dinitrogenase reductase from Rhodospirillum rubrum (1989), Mol. Gen. Genet., 218, 340-347.
[Fu 1990a] Fu, H.A.; Fitzmaurice, W.P.; Roberts, G.P.; Burris, R.H. Cloning and expression of draTG genes from Azospirillum lipoferum (1990), Gene, 86, 95-98.
[Fu 1989] Fu, H.A.; Hartman, A.; Lowery, R.G.; Fitzmaurice, W.P.; Roberts, G.P.; Burris, R.H. Posttranslational regulatory system for nitrogenase activity in Azospirillum spp (1989), J. Bacteriol., 171, 4679-4685.
[Zhang 1992] Zhang, Y.; Burris, R.H.; Roberts, G.P. Cloning, sequencing, mutagenesis, and functional characterization of draT and draG genes from Azospirillum brasilense (1992), J. Bacteriol., 174, 3364-3369.
[Grunwald 1995] Grunwald, S.K.; Lies, D.P.; Roberts, G.P.; Ludden, P.W. Posttranslational regulation of nitrogenase in Rhodospirillum rubrum strains overexpressing the regulatory enzymes dinitrogenase reductase ADP-Ribosyltransferase and dinitrogenase reductase activating glycohydrolase (1995), J. Bacteriol., 177, 628-635.
[Zhang 1995] Zhang, Y.; Burris, R.H.; Ludden, P.W.; Roberts, G.P. Comparison studies of dinitrogenase reductase ADP-ribosyl transferase/dinitrogenase reductase activating glycohydrolase regulatory systems in Rhodospirillum rubrum and Azospirillum brasilense (1995), J. Bacteriol., 177, 2354-2359.
[Halbleib 2000] Halbleib, C.M.; Zhang, Y.; Ludden, P.W. Regulation of dinitrogenase reductase ADP-ribosyltransferase and dinitrogenase reductase-activating glycohydrolase by a redox-dependent conformational change of nitrogenase Fe protein (2000), J. Biol. Chem., 275, 3493-3500.
[Zhang 2001a] Zhang, Y.; Pohlmann, E.L.; Halbleib, C.M.; Ludden, P.W.; Roberts, G.P. Effect of PII and its homolog GlnK on reversible ADP-ribosylation of dinitrogenase reductase by heterologous expression of the Rhodospirillum rubrum dinitrogenase reductase ADP-ribosyl transferase-dinitrogenase reductase-activating glycohydrolase regulatory system in Klebsiella pneumoniae (2001), J. Bacteriol., 183, 1610-1620.
[Saari 1984] Saari, L.L.; Triplett, E.W.; Ludden, P.W. Purification and properties of the activating enzyme for iron protein of nitrogenase from the photosynthetic bacterium Rhodospirillum rubrum (1984), J. Biol. Chem., 259, 15502-15508.
[Pope 1986] Pope, M.R.; Saari, L.L.; Ludden, P.W. N-glycohydrolysis of adenosine diphosphoribosyl arginine linkages by dinitrogenase reductase activating glycohydrolase (activating enzyme) from Rhodospirillum rubrum (1986), J. Biol. Chem., 261, 10104-10111.
[Ljungström 1989] Ljungström, E.; Yates, M.G.; Nordlund, S. Purification of the activating enzyme for the iron protein of nitrogenase from Azospirillum brasilense (1989), Biochim. Biophys. Acta, 994, 210-214.
[Fu 1990b] Fu, H.; Burris, R.H.; Roberts, G.P. Reversible ADP-ribosylation is demonstrated to be a regulatory mechanism in prokaryotes by heterologous expression (1990), Proc. Natl. Acad. Sci. USA, 87, 1720-1724.
[Liang 1991] Liang, J.; Nielsen, G.M.; Lies, D.P.; Burris, R.H.; Roberts, G.P.; Ludden, P.W. Mutations in the draT and draG genes of Rhodospirillum rubrum result in loss of regulation of nitrogenase by reversible ADP-ribosylation (1991), J. Bacteriol., 173, 6903-6909.
[Du 1994] Du, C.; Reade, J.P.H.; Rogers, L.J.; Gallon, J.R. Dinitrogenase reductase ADP-ribosyl transferase and dinitrogenase reductase activating glycohydrolase in Gloeothece (1994), Biochem. Soc. Trans., 22, 332S.
[Durner 1994] Durner, J.; Böhm, I.; Hilz, H.; Böger, P. Posttranslational modification of nitrogenase. Differences between the purple bacterium Rhodospirillum rubrum and the cyanobacterium Anabaena variabilis (1994), Eur. J. Biochem., 220, 125-130.
[Nielsen 1994] Nielsen, G.M.; Bao, Y.; Roberts, G.P.; Ludden, P.W. Purification and characterization of an oxygen-stable form of dinitrogenase reductase-activating glycohydrolase from Rhodospirillum rubrum (1994), Biochem. J., 302, 801-806.
[Antharavally 2001] Antharavally, B.S.; Poyner, R.R.; Zhang, Y.; Roberts, G.P.; Ludden, P.W. Effects of specific amino acid substitutions on activities of dinitrogenase reductase-activating glycohydrolase from Rhodospirillum rubrum (2001), J. Bacteriol., 183, 5743-5746.
[Halbleib 1999] Halbleib, C.M.; Ludden, P.W. Characterization of the interaction of dinitrogenase reductase-activating glycohydrolase from Rhodospirillum rubrum with bacterial membranes (1999), Arch. Microbiol., 172, 51-58.
[Noren 1997] Noren, A.; Nordlund, S. Dinitrogenase reductase-activating glycohydrolase can be released from chromatophores of Rhodospirillum rubrum by treatment with MgGDP (1997), J. Bacteriol., 179, 7872-7874.
[Yakunin 2001] Yakunin, A.F.; Fedorov, A.S.; Laurinavichene, T.V.; Glaser, V.M.; Egorov, N.S.; Tsygankov, A.A.; Zinchenko, V.V.; Hallenbeck, P.C. Regulation of nitrogenase in the photosynthetic bacterium Rhodobacter sphaeroides containing draTG and nifHDK genes from Rhodobacter capsulatus (2001), Can. J. Microbiol., 47, 206-212.
[Huergo 2005] Huergo, L.F.; Souza, E.M.; Steffens, M.B.; Yates, M.G.; Pedrosa, F.O.; Chubatsu, L.S. Effects of over-expression of the regulatory enzymes DraT and DraG on the ammonium-dependent post-translational regulation of nitrogenase reductase in Azospirillum brasilense (2005), Arch. Microbiol., 183, 209-217.
[Kim 2004] Kim, K.; Zhang, Y.; Roberts, G.P. Characterization of altered regulation variants of dinitrogenase reductase-activating glycohydrolase from Rhodospirillum rubrum (2004), FEBS Lett., 559, 84-88.
[Zhang 2001b] Zhang, Y.; Pohlmann, E.L.; Ludden, P.W.; Roberts, G.P. Functional characterization of three GlnB homologs in the photosynthetic bacterium Rhodospirillum rubrum: roles in sensing ammonium and energy status (2001), J. Bacteriol., 183, 6159-6168.
[Huergo 2006a] Huergo, L.F.; Souza, E.M.; Araujo, M.S.; Pedrosa, F.O.; Chubatsu, L.S.; Steffens, M.B.; Merrick, M. ADP-ribosylation of dinitrogenase reductase in Azospirillum brasilense is regulated by AmtB-dependent membrane sequestration of DraG (2006), Mol. Microbiol., 59, 326-337.
[Huergo 2006b] Huergo, L.F.; Chubatsu, L.S.; Souza, E.M.; Pedrosa, F.O.; Steffens, M.B.; Merrick, M. Interactions between PII proteins and the nitrogenase regulatory enzymes DraT and DraG in Azospirillum brasilense (2006), FEBS Lett., 580, 5232-5236.
[Wang 2006] Wang, H.; Noren, A. Metabolic regulation of nitrogen fixation in Rhodospirillum rubrum (2006), Biochem. Soc. Trans., 34, 160-161.
[Akentieva 2008] Akentieva, N. Formation of a cross-linking complex of dinitrogenase reductase-activating glycohydrolase (DRAG) with membrane proteins from Rhodospirillum rubrum chromatophores (2008), Biochemistry, 73, 171-177.
[Zhu 2006] Zhu, Y.; Conrad, M.C.; Zhang, Y.; Roberts, G.P. Identification of Rhodospirillum rubrum GlnB variants that are altered in their ability to interact with different targets in response to nitrogen status signals (2006), J. Bacteriol., 188, 1866-1874.
[Li 2009] Li, X.D.; Huergo, L.F.; Gasperina, A.; Pedrosa, F.O.; Merrick, M.; Winkler, F.K. Crystal structure of dinitrogenase reductase-activating glycohydrolase (DraG) reveals conservation in the ADP-ribosylhydrolase fold and specific features in the ADP-ribose-binding pocket (2009), J. Mol. Biol., 390, 737-746.
[Berthold 2009] Berthold, C.L.; Wang, H.; Nordlund, S.; Hoegbom, M. Mechanism of ADP-ribosylation removal revealed by the structure and ligand complexes of the dimanganese mono-ADP-ribosylhydrolase DraG (2009), Proc. Natl. Acad. Sci. USA, 106, 14247-14252.
[Moure 2013] Moure, V.R.; Danyal, K.; Yang, Z.Y.; Wendroth, S.; Mueller-Santos, M.; Pedrosa, F.O.; Scarduelli, M.; Gerhardt, E.C.; Huergo, L.F.; Souza, E.M.; Seefeldt, L.C. The nitrogenase regulatory enzyme dinitrogenase reductase ADP-ribosyltransferase (DraT) is activated by direct interaction with the signal transduction protein GlnB (2013), J. Bacteriol., 195, 279-286.
[Nordlund 2013] Nordlund, S.; Hoegbom, M. ADP-ribosylation, a mechanism regulating nitrogenase activity (2013), FEBS J., 280, 3484-3490.
[Moure 2019] Moure, V.R.; Sioeberg, C.L.B.; Valdameri, G.; Nji, E.; Oliveira, M.A.S.; Gerdhardt, E.C.M.; Pedrosa, F.O.; Mitchell, D.A.; Seefeldt, L.C.; Huergo, L.F.; Hoegbom, M.; Nordlund, S.; Souza, E.M. The ammonium transporter AmtB and the PII signal transduction protein GlnZ are required to inhibit DraG in Azospirillum brasilense (2019), FEBS J., 286, 1214-1229 .